Curated chemical-gene interactions, Comparative Toxicogenomics Database
Organism: Macaca radiata

The compound affects the expression of mRNA:
- ADAMTS1, BMP5, FKBP5, HOXA1, MMP9, NCOR1, PGR, TIMP3, WNT7A (PMID 21291521)

The compound affects the expression of protein:
- NCOA2, NCOA3, PGR (PMID 21291521)

The compound results in increased phosphorylation of protein:
- ATF2 (PMID 21291521)

Compound: Progesterone (MeSH D011374)
